Succinyl sulfathiazole
KEGG compound C11745

Properties:
Formula: C13H13N3O5S2
Exact mass: 355.0297
Mol weight: 355.39

Classification:
Prodrugs [br08324.html]

Comment:
Same as: D07060

Cross-references:
CAS: 116-43-8
PubChem: 13910
ChEBI: 9309
J-GLOBAL: J5.280I
